Type: synthetic organic

Targets:
1. Peptide transporter 1 [SLC15A1] (non-selective; human; PMID 9706043, 22950754, 16627568, 8956326, 20660104, 11714740, 12538834, 16434549, 11602669, 27903454)
2. Peptide transporter 2 [SLC15A2] (non-selective; human; PMID 22950754, 16434549, 27903454, 18367661, 27836942, 26494147)

Ligand: [3H]GlySar